lipoyl(octanoyl) transferase (LIP2, UniProt Q06005)

Organism: Saccharomyces cerevisiae S288C
EC: 2.3.1.181

Function
Catalyzes the transfer of endogenously produced octanoic acid from octanoyl-acyl-carrier-protein onto the lipoyl domains of lipoate-dependent enzymes. Lipoyl-ACP can also act as a substrate although octanoyl-ACP is likely to be the physiological substrate (By similarity).

Reactions catalysed
Lipoyl-ACP + apoprotein => Protein N6-(lipoyl)lysine + [ACP]
Octanoyl-[acyl-carrier protein]  + apoprotein => Protein N6-(octanoyl)lysine + [ACP]